RPL36A (ribosomal protein L36a)
Signalling relations curated in SPIKE. Organism: Homo sapiens.

Member of: Ribosomal proteins (family); 60S ribosomal complex (complex)
Interacts with: PSTPIP1 (Y2H) [PMID 17145710, 17353931]; MAGEB2 (Y2H) [PMID 17145710, 17353931]